L-4-hydroxyphenylglycine-L-arginyl-D-4-hydroxyphenylglycine-L-seryl-L 4-hydroxyphenylglycine (cpd31465) in ModelSEED biochemistry

formula C33H40N8O10, charge 0, mass 709.734; SMILES NC(=[NH2+])NCCC[C@H](NC(=O)[C@@H](N)c1ccc(O)cc1)C(=O)N[C@@H](C(=O)N[C@@H](CO)C(=O)N[C@H](C(=O)[O-])c1ccc(O)cc1)c1ccc(O)cc1; InChIKey ZHBGOAMEFNAJGS-JUCVYKANSA-N

Synonyms: L-pHPG-L-Arg-D-pHPG-L-Ser-L-pHPG

MetaCyc CPD-19202

Formed in:
- H2O + 5 ATP + L-Arginine + L-Serine + 3 L-4-Hydroxyphenylglycine => 5 PPi + 5 AMP + 6 H+ + L-4-hydroxyphenylglycine-L-arginyl-D-4-hydroxyphenylglycine-L-seryl-L 4-hydroxyphenylglycine (rxn48266)
Consumed in:
- H2O + L-4-hydroxyphenylglycine-L-arginyl-D-4-hydroxyphenylglycine-L-seryl-L 4-hydroxyphenylglycine <=> D-4-hydroxyphenylglycine-L-seryl-L 4-hydroxyphenylglycine + L-4-hydroxyphenylglycine-L-arginine (rxn40847, EC 3.4.21.4)